Reaction: PMF (MNXM01) [side 1] + Methionyl-Methionyl-Isoleucine (MNXM744798) [side 1] = PMF (MNXM01) [side 2] + Methionyl-Methionyl-Isoleucine (MNXM744798) [side 2]
Mass and charge balanced. Transport between compartments.
Compounds:
- PMF (MNXM01; mnx:PMF), H, charge 1, SMILES [H+]
- Methionyl-Methionyl-Isoleucine (MNXM744798; biggM:metmetile), C16H31N3O4S2, charge 0, SMILES CCC(C)C(NC(=O)[C@H](CCSC)NC(=O)[C@H](N)CCSC)C(=O)O

The same reaction in each source database:
- BiGG: H+ [cytosol] + Methionyl-Methionyl-Isoleucine [cytosol] = H+ [extracellular] + Methionyl-Methionyl-Isoleucine [extracellular]
- VMH: h [extracellular] + Methionyl-Methionyl-Isoleucine [extracellular] => h [cytosol] + Methionyl-Methionyl-Isoleucine [cytosol]

Names: Transport of MetMetIle, Extracellular

Source identifiers: BiGG METMETILEt, VMH METMETILEt
MetaNetX MNXR159601
